# interleukin 5 receptor alpha
KEGG ortholog K05067
Symbol: IL5RA, CD125

## Pathways
* Cytokine-cytokine receptor interaction (map04060)
* JAK-STAT signaling pathway (map04630)
* Hematopoietic cell lineage (map04640)
* Pathways in cancer (map05200)

## Functional classification
* KEGG Orthology (KO) > Brite Hierarchies > Protein families: signaling and cellular processes > Cytokine receptors
* KEGG Orthology (KO) > Brite Hierarchies > Protein families: signaling and cellular processes > CD molecules
* Cytokine receptors > Interleukin receptor families > IL3 receptor family
* CD molecules > Proteins

## Genes in model organisms
* Homo sapiens (human): IL5RA
* Mus musculus (house mouse): Il5ra
* Rattus norvegicus (rat): Il5ra

## Cross-references
* GO: 0004914

## References
* Tavernier J et al. Interleukin 5 regulates the isoform expression of its own receptor alpha-subunit. Blood 95:1600-7 (2000)
